Reaction: 2-hydroxybutanoate (MNXM1363880) [side 1] + butanoate (MNXM458) [side 2] = 2-hydroxybutanoate (MNXM1363880) [side 2] + butanoate (MNXM458) [side 1]
Mass and charge balanced. Transport between compartments.
Compounds:
- 2-hydroxybutanoate (MNXM1363880; chebi:64552), C4H7O3, charge -1, SMILES CCC(O)C(=O)[O-]
- butanoate (MNXM458; chebi:17968), C4H7O2, charge -1, SMILES CCCC(=O)[O-]

The same reaction in each source database:
- BiGG: Butyrate (n-C4:0) [cytosol] + 2 Hydroxybutyrate C4H7O3 [extracellular] = Butyrate (n-C4:0) [extracellular] + 2 Hydroxybutyrate C4H7O3 [cytosol]

Names: Major Facilitator(MFS)
EC numbers: 2.A.1.13.1
Source identifiers: BiGG r2091
MetaNetX MNXR143452
